# Gö 6983
Type: synthetic organic

Targets:
1. protein kinase C alpha [PRKCA] (inhibitor, inhibition; pIC50 8.1; human; PMID 8772178)
2. protein kinase C beta [PRKCB] (inhibitor, inhibition; pIC50 8.1; human; PMID 8772178)
3. protein kinase C delta [PRKCD] (inhibitor, inhibition; pIC50 8.0; human; PMID 8772178)
4. protein kinase C gamma [PRKCG] (inhibitor, inhibition; pIC50 8.2; human; PMID 8772178)
5. protein kinase C zeta [PRKCZ] (inhibitor, inhibition; pIC50 7.2; human; PMID 8772178)